AGBL4 (Homo sapiens): relations recorded in Comparative Toxicogenomics Database

AGBL4 is affected by Aflatoxin B2 alpha [PMID 30157460]; N(alpha)-methyl-L-tryptophan [PMID 31054353]; Resveratrol [PMID 23557933]; aflatoxin B1 [PMID 27153756, 30157460]; benzo[a]pyrene [PMID 27901495]; benzo[e]pyrene [PMID 30157460]; bisphenol A [PMID 31601247]; cyclosporin A [PMID 27989131]; fulvestrant [PMID 31601247]; hydroquinone O-beta-D-glucopyranoside [PMID 17103032]; kojic acid [PMID 16595896]; lead(0) [PMID 19921347]; methapyrilene [PMID 30157460]; silicon dioxide [PMID 23806026]; valproic acid [PMID 29154799].